L-proline biosynthesis in Bordetella avium (strain 197N)

Class: Amino-acid biosynthesis

Sub-pathway: L-glutamate 5-semialdehyde from L-glutamate
Step 1 of 2: Glutamate 5-kinase, gene proB (BAV0256), UniProt Q2L067, EC 2.7.2.11
  L-glutamate + ATP = L-glutamyl 5-phosphate + ADP [RHEA:14877]
  Location: Cytoplasm
  Evidence for the pathway: by sequence model
Step 2 of 2: Gamma-glutamyl phosphate reductase, gene proA (BAV2495), UniProt Q2KXE0, EC 1.2.1.41
  L-glutamate 5-semialdehyde + phosphate + NADP(+) = L-glutamyl 5-phosphate + NADPH + H(+) [RHEA:19541]
  Location: Cytoplasm
  Function: Catalyzes the NADPH-dependent reduction of L-glutamate 5-phosphate into L-glutamate 5-semialdehyde and phosphate. The product spontaneously undergoes cyclization to form 1-pyrroline-5-carboxylate.
  Evidence for the pathway: by sequence model
